MNXR184531: reaction in the MetaNetX namespace

Reaction: NADH (MNXM10) = D-gluconate (MNXM341) + NAD(+) (MNXM8)
Not balanced or not checked.
Compounds:
- NADH (MNXM10; chebi:57945), C21H27N7O14P2, charge -2, SMILES NC(=O)C1=CN([C@@H]2O[C@H](COP(=O)([O-])OP(=O)([O-])OC[C@H]3O[C@@H](N4C=NC5=C4N=CN=C5N)[C@H](O)[C@@H]3O)[C@@H](O)[C@H]2O)C=CC1
- D-gluconate (MNXM341; chebi:18391), C6H11O7, charge -1, SMILES O=C([O-])[C@H](O)[C@@H](O)[C@H](O)[C@H](O)CO
- NAD(+) (MNXM8; chebi:57540), C21H26N7O14P2, charge -1, SMILES NC(=O)C1=CC=C[N+]([C@@H]2O[C@H](COP(=O)([O-])OP(=O)([O-])OC[C@H]3O[C@@H](N4C=NC5=C4N=CN=C5N)[C@H](O)[C@@H]3O)[C@@H](O)[C@H]2O)=C1

The same reaction in each source database:
- ModelSEED rxn42304: NAD + GLCN = NADH + H+
